MNXR113372: R09981

Reaction: NADH + (Z)-3-ureidoacrylate peracid = (Z)-3-ureidoacrylate + NAD(+) + H2O
Mass and charge balanced.
Compounds:
- NADH (MNXM10; chebi:57945), C21H27N7O14P2, charge -2, SMILES NC(=O)C1=CN([C@@H]2O[C@H](COP(=O)([O-])OP(=O)([O-])OC[C@H]3O[C@@H](N4C=NC5=C4N=CN=C5N)[C@H](O)[C@@H]3O)[C@@H](O)[C@H]2O)C=CC1
- (Z)-3-ureidoacrylate peracid (MNXM2304; chebi:59889), C4H6N2O4, charge 0, SMILES NC(=O)N/C=C\C(=O)OO
- (Z)-3-ureidoacrylate (MNXM4213; chebi:59891), C4H5N2O3, charge -1, SMILES NC(=O)N/C=C\C(=O)[O-]
- NAD(+) (MNXM8; chebi:57540), C21H26N7O14P2, charge -1, SMILES NC(=O)C1=CC=C[N+]([C@@H]2O[C@H](COP(=O)([O-])OP(=O)([O-])OC[C@H]3O[C@@H](N4C=NC5=C4N=CN=C5N)[C@H](O)[C@@H]3O)[C@@H](O)[C@H]2O)=C1
- H2O (WATER; mnx:WATER), H2O, charge 0, SMILES [H]O[H]

The same reaction in each source database:
- KEGG R09981: (Z)-3-Ureidoacrylate peracid + NADH + H+ <=> Ureidoacrylate + NAD+ + H2O
- MetaCyc RXN0-6450: (Z)-3-ureidoacrylate peracid + NADH => (Z)-3-ureidoacrylate + NAD+ + H2O
- ModelSEED rxn16827 (R09981): NADH + (Z)-3-Ureidoacrylate peracid = H2O + NAD + Ureidoacrylate
